Pyridoxine 5'-phosphate biosynthesis in Polaromonas sp. (strain JS666 / ATCC BAA-500)

Class: Cofactor biosynthesis

Sub-pathway: pyridoxine 5'-phosphate from D-erythrose 4-phosphate
Step 3 of 5: Phosphoserine aminotransferase, gene serC (Bpro_1793), UniProt Q12CL3, EC 2.6.1.52
  O-phospho-L-serine + 2-oxoglutarate = 3-phosphooxypyruvate + L-glutamate [RHEA:14329]
  4-(phosphooxy)-L-threonine + 2-oxoglutarate = (R)-3-hydroxy-2-oxo-4-phosphooxybutanoate + L-glutamate [RHEA:16573]
  Cofactors: pyridoxal 5'-phosphate
  Location: Cytoplasm
  Function: Catalyzes the reversible conversion of 3-phosphohydroxypyruvate to phosphoserine and of 3-hydroxy-2-oxo-4-phosphonooxybutanoate to phosphohydroxythreonine.
  Evidence for the pathway: by sequence model
